Reaction class: C1b-C4a:S4a+*-*+O4a:R-R
KEGG reaction class RC01779 (atom-type changes at the reaction centre, the different atoms and the matched atoms)

[Substrate-product pairs]
Aldehyde / Alkanesulfonate

[Reactions]
Alkanesulfonate + Reduced FMN + Oxygen <=> Aldehyde + FMN + Sulfite + H2O (R07210)
Alkanesulfonate + H2O + 2 Oxidized ferredoxin <=> Aldehyde + Sulfite + 2 Reduced ferredoxin (R13385)

[Orthologs]
FMN reductase [EC:1.5.1.38] (K00299)
alkanesulfonate monooxygenase [EC:1.14.14.5 1.14.14.34] (K04091)
